SynGO synapse annotation of Rimbp2
Organism: Mus musculus
Type: Gene Ontology causal activity model
Rationale: Loss of RBP1,2 in double knockout mice show impaired presynaptic localization of BKα-channel protein (Figure 8). Presynaptic BK channels act as negative regulators of neurotransmitter release by hyperpolarizing the plasma membrane in response to AP-stimulated depolarization and Ca2+ entry through CaV channels. They show also that BK currents (amplitude and density) are abolished in the RBP1,2 double knockout mice (Figure 7). Therefore, RIM-binding proteins 1 & 2 control potassium currents and membrane potential presynaptically. 18/01/2021 Dnyanada: BK are large-conductance calcium-activated potassium channels that are enriched in the presynapse (Robitaille et al, 1993a; Knaus et al, 1996; Zhou et al, 1999; Hu et al, 2001; Ishikawa et al, 2003; Misonou et al, 2006; Nakamura & Takahashi, 2007). The current paper shows that deletion of RBP decreases and decelerates presynaptic BK currents (Figure 5, 6) by impairing presynaptic localisation of BK channels (Figure 8; as described in the annotation). Based on this, the ontology term "regulation of presynaptic membrane potential" was chosen. Note: FigS2C uses IP to demonstrate that RIMBP1,2 dKO does not alter the levels of BK channels as compared to WT. However, it is interesting to note that RIMBP1,2dKO samples stained against anti-RIMBP2 show a light band which means that RIMBP1,2 dKO model might not be completely abrogating the expression of RIMBP2.. Experimental description: RBP1/RBP2 conditional and constitutive DKO mice were described previously (Acuna et al, 2015, 2016).
Gene products: Rimbp2

Annotated activities:
1. activity of Rimbp2 [confocal microscopy, knockout, patch-clamp recording: PMID 29967030]
   part of: regulation of presynaptic membrane potential (occurs in calyx of Held) [PMID 29967030]